1-glyceryl stearate (cpd28936) in ModelSEED biochemistry

formula C21H42O4, charge 0, mass 358.56; SMILES CCCCCCCCCCCCCCCCCC(=O)OCC(O)CO; InChIKey VBICKXHEKHSIBG-UHFFFAOYSA-N

Synonyms: 1-Stearoyl-glycerol; 1-monooctadecanoylglycerol; 1-monostearin; 1-monostearoyl-rac-glycerol; 1-monostearoylglycerol; 1-octadecanoylglycerol; 2,3-dihydroxypropyl octadecanoate; 3-stearoyloxy-1,2-propanediol

ChEBI 75555

Consumed in:
- Oleoyl-CoA + 1-glyceryl stearate <=> CoA + 1-octadecanoyl-2-(9Z)-octadecenoylglycerol (rxn50762)
- H2O + 1-glyceryl stearate => H+ + Glycerol + ocdca (rxn50796)